Pathway figure: Metabolic engineering strategies for efficient l-Trp production
Paper: Advances in the microbial biosynthesis of ʟ-tryptophan and its derivatives. Honghao Li, et al. Biodes Res. 2025 Dec;7(4). PMC13109307, F2

Caption: Metabolic engineering strategies for efficient l-Trp production.Orange represents the enzymes from S. cerevisiae, and black represents enzymes from E. coli. Red labels indicate key modifications. Green dotted lines represent feedback suppression, and blue dotted lines represent activation. G6P, glucose-6-phosphate; F6P, fructose 6-phosphate; G3P, glyceraldehyde 3-phosphate; PYR, pyruvate; Ac-CoA, acetyl-CoA; TCA cycle, tricarboxylic acid cycle; RU5P, ribulose 5-phosphate; X5P, xylulose 5-phosphate; R5P, ribose 5-phosphate; DHQ, 3-Dehydroquinate; DHS, 3-dehydroshikimate; SHIK, shikimic acid; S3P, shikimate 3-phosphate; ANTA, anthranilate; PRAA, N-(5-phosphoribosyl)-anthranilate; CDRP, 1-(o-carboxyphenylamino)-1’- deoxyribulose 5’-phosphate; I3GP, (1S,2R)-1-C- (indol-3-yl) glycerol 3-phosphate; PPA, prephenate; l-Tyr, l-tyrosine; l-Phe, l-phenylalanine; EMP, Embden–Meyerhof–Parnas pathway; PPP, pentose phosphate pathway; TCA cycle, tricarboxylic acid cycle; ARO1, the gene encoding multifunctional enzyme of shikimate pathway; ARO2, the gene encoding chorismate synthase; TRP1, the gene encoding phosphoribosylanthranilate isomerase; TRP2, the gene encoding anthranilate synthase; TRP3, the gene encoding indole-3-glycerol phosphate synthase; TRP4, the gene encoding tryptophan synthase (α-subunit); TRP5, the gene encoding tryptophan synthase (β-subunit); ARO7, the gene encoding chorismate mutase; ARO8, the gene encoding aromatic aminotransferase I; ARO9, the gene encoding aromatic aminotransferase II; aroF, the gene encoding DAHP synthase; aroG, the gene encoding DAHP synthase; aroH, the gene encoding DAHP synthase; aroB, the gene encoding 3-dehydroquinate synthase; aroD, the gene encoding 3-dehydroquinate dehydratase; aroE, the gene encoding shikimate dehydrogenase; aroK, the gene encoding shikimate kinase I; aroL, the gene encoding shikimate kinase II; aroA, the gene encoding EPSP synthase; aroC, the gene encoding chorismate synthase; trpE, the gene encoding anthranilate synthase; trpD, the gene encoding anthranilate phosphoribosyltransferase; trpC, the gene encoding indole-3-glycerol phosphate synthase; trpBA, the gene encoding tryptophan synthase; pheA, the gene encoding chorismate mutase-Prephenate dehydratase
